TFAP2A: pathway-derived functional interactions
Reactome functional interaction network. Organism: Homo sapiens.

- TFAP2A acts on [expression control] ABCD2, ACAN, ACHE, ADM, ADRA1A, AGA, ALDH3A2, ALPG, ANAPC2, APC, APEX1, AQP2, ARSB, ATF2, ATP1A1, ATP2A3, ATP6V1B2, B4GALT5, BATF, BCL2, BIRC3, BSG, CA9, CALB2, CCL17, CCNB1, CD36, CD53, CD7, CDH16, CDH17, CDKN1A, CFTR, CGA, CHGA, CHRM3, CITED1, CLU, COL1A1, COL6A1, COL6A2, CRABP2, CSTA, CTCFL, CTSS, CXCL5, CYP11A1, CYP3A4, DBH, DDX17, DEAF1, DSG2, DSG3, EFNA1, EGFR, EHMT1, ELF3, ENG, ERBB2, ERBB3, F2R, FADS1, FBLN1, FREM2, GALNT3, GATA2, GDNF, GFAP, GH2, GLI1, GLUD1, GM2A, GPX4, GTF2I, GUCA2A, GUCY2C, GUSB, GYG1, HIP1, HK2, HMOX1, HOOK2, HOXA3, HOXA4, HPGDS, HRAS, HSD17B1, HSD17B2, HSD17B4, HSPA1B, HSPA8, HTT, ICAM1, ID1, IFT20, IGF2, IGFBP3, IL13RA2, IL2RG, IL6, IRF8, ITGA2, ITGB1BP1, ITPR1, JUNB, KIAA0319, KIF21A, KRT14, KRT16, KRT17, KRT5, LAMA5, LHCGR, MAGEC1, MAGEC2, MAPK8IP3, MAPT, MCAM, ME2, MIPEP, MMP2, MMP7, MPG, MT1A, MYO16, MYO6, NANOS3, NDUFS6, NF1, NIBAN2, NME3, NOP53, NR1H3, NR3C1, NR4A1, NRAS, NT5E, PARP1, PCDHB11, PDE5A, PDHA1, PECAM1, PENK, PIM1, PIM3, PKM, PLAT, PLCG2, PLK3, POLD2.
- TFAP2A acts on [expression control] PRKCB, PTGDS, PTGES, REV3L, RGL3, SEL1L, SERTAD3, SLC11A1, SLC19A1, SLC6A4, SMPD1, SOD1, SPHK1, SPI1, SPRY2, SRM, SSNA1, SYN2, SYT1, TAF7, TALDO1, TEAD1, TFRC, TGFA, TGFB3, TH, THBS1, THPO, TIMP1, TIMP2, TLR6, TMEM14A, TNPO1, TPO, TRIB1, USP20, VEGFA, VEGFB, VHL, VIPR1, ZC4H2, ZKSCAN2, ZNF335, ZNF566.
- TFAP2A acts on and is acted on by [activation, expression control] TNF.
- TFAP2A acts on and is acted on by [expression control] ETS1.
- TFAP2A acts on and is inhibited (-) by [activation, expression control, inhibition] KDM5B, MYC.
- TFAP2A acts on and is inhibited (-) by [activation, inhibition, same complex, shared input] TFAP2C.
- TFAP2A is acted on by [activation] CASP6.
- TFAP2A is acted on by [catalysis, shared input] SUMO1, UBE2I.
- TFAP2A is acted on by [expression control, same complex, shared input] EP300.
- TFAP2A is acted on by [expression control] CTBP2, EGR1, NFIC, POU2F1, RAD21, SMARCA4, SUZ12, TAF1, TCF12, ZNF263.
- TFAP2A is functionally linked, without direction, to [same complex, same reaction, shared input] POU5F1, SOX2.
- TFAP2A is functionally linked, without direction, to [same complex, shared input] CITED2, CITED4, CREBBP, DEK, KCTD1, KCTD15, MITF, MYB, NPM1, TFAP2B, YY1.
- TFAP2A is functionally linked, without direction, to [same reaction] BMP4, CTNNB1, FGF4, GBX2, TCF7L1, WNT3A.